HMGCR (3-hydroxy-3-methylglutaryl-CoA reductase)
Signalling relations curated in SPIKE. Organism: Homo sapiens.

- Upstream: MYC activates (+) HMGCR by transcription regulation. MYC putative target genes [Zeller 2006, PMID 17093053]
- Upstream: AMPK inhibits (-) HMGCR by mrna stability [Clarke 1990, PMID 2369897]
- Interacts with: INSIG1 (IP) [PMID 16189514]